Reaction: 2 oxidized [2Fe-2S]-[ferredoxin] + chlorophyllide a = 2 reduced [2Fe-2S]-[ferredoxin] + 3,8-divinyl chlorophyllide a
Not balanced or not checked.

The same reaction in each source database:
- Rhea: chlorophyllide a + 2 oxidized [2Fe-2S]-[ferredoxin] = 3,8-divinyl chlorophyllide a + 2 reduced [2Fe-2S]-[ferredoxin] + 2 H(+)

Names: 3,8-divinyl protochlorophyllide a 8-vinyl-reductase (ferredoxin)
EC numbers: 1.3.7.13 (3,8-divinyl protochlorophyllide a 8-vinyl-reductase (ferredoxin))
Source identifiers: Rhea 48900
MetaNetX MNXR169303
